MNXR185126: reaction in the MetaNetX namespace

Reaction: diphosphate + AMP = ATP + ACP + deoxypseudomonate B
Not balanced or not checked.
Compounds:
- diphosphate (MNXM11; chebi:33019), HO7P2, charge -3, SMILES [H]OP(=O)([O-])OP(=O)([O-])[O-]
- AMP (MNXM728294; chebi:456215), C10H12N5O7P, charge -2, SMILES NC1=NC=NC2=C1N=CN2[C@@H]1O[C@H](COP(=O)([O-])[O-])[C@@H](O)[C@H]1O
- ATP (MNXM3; chebi:30616), C10H12N5O13P3, charge -4, SMILES NC1=NC=NC2=C1N=CN2[C@@H]1O[C@H](COP(=O)([O-])OP(=O)([O-])OP(=O)([O-])[O-])[C@@H](O)[C@H]1O
- ACP (MNXM740696; seedM:cpd11493)
- deoxypseudomonate B (MNXM819124; metacycM:CPD-21464), C26H43O9, charge -1, SMILES C/C(=C\C(=O)OCCCCCCCCC(=O)[O-])C[C@@H]1OC[C@](O)(C/C=C/[C@@H](C)[C@H](C)O)[C@@H](O)[C@H]1O

The same reaction in each source database:
- ModelSEED rxn43396: ATP + ACP + deoxypseudomonate B = PPi + AMP
